Relations of Homo sapiens GALNT14 in HumanCyc, through Pathway Commons
These relations were computed from reaction records, so a cited paper may support only one of the underlying steps.

GALNT14 catalyses a step that follows the step catalysed by CDC14A; CDC14B; CDC14C; CDKN3; CHP1; CTDNEP1; CTDP1; CTDSP1; CTDSP2; DUSP1; DUSP10; DUSP12; DUSP13A; DUSP13B; DUSP14; DUSP15; DUSP16; DUSP18; DUSP19; DUSP2; DUSP21; DUSP22; DUSP23; DUSP26; DUSP28.
GALNT14 catalyses a step that follows the step catalysed by DUSP29; DUSP3; DUSP4; DUSP5; DUSP6; DUSP7; DUSP8; DUSP9; EPM2A; GALE [PMID 15175331]; ILKAP; OGA [PMID 11788610]; PHLPP1; PHLPP2; PPEF1; PPEF2; PPM1A; PPM1B; PPM1D; PPM1E; PPM1F; PPM1G; PPM1H; PPM1J; PPM1K.
GALNT14 catalyses a step that follows the step catalysed by PPM1L; PPM1M; PPM1N; PPP1CA; PPP1CC; PPP1R10; PPP1R1C; PPP1R2C; PPP1R2P1; PPP1R3B; PPP1R3C; PPP1R3D; PPP1R7; PPP2CA; PPP2R1A; PPP2R5C; PPP3CA; PPP3CB; PPP3CC; PPP3R2; PPP4C; PPP4R1L; PPP4R2; PPP5C; PPP6C.
GALNT14 catalyses a step that follows the step catalysed by PPTC7; PTEN [PMID 9256433]; PTPMT1; SSH1; SSH2; SSH3; SSU72; UBLCP1; UGT2A1.
GALNT14 catalyses a step that precedes the step catalysed by NME1 [PMID 9924799]; NME2 [PMID 9924799]; NME2P1; NME3; NME4 [PMID 9098850]; NME5; NME6; NME7; RRM1 [PMID 16376858]; RRM2 [PMID 16376858]; RRM2B.
GALNT14 controls consumption of UDP-N-acetyl-alpha-D-galactosamine(2-).
GALNT14 controls production of UDP(3-) [PMID 9295285, 9394011, 9765313, 10767557, 12417297, 12507512 and 3 more].